EPI 001
Homo sapiens, Comparative Toxicogenomics Database, MeSH C551471

EPI 001 results in increased expression of mRNA:
- CIDEC, PDK4, TXNIP (PMID 25669987)

EPI 001 results in decreased expression of mRNA:
- AR, KLK3 (PMID 25669987)

EPI 001 results in decreased expression of protein:
- AR, KLK3 (PMID 25669987)

EPI 001 results in increased expression of protein:
- CDKN1A, CDKN1B (PMID 25669987)

EPI 001 results in decreased expression of alternative form:
- AR (PMID 25669987)

EPI 001 binds to protein:
- THRB (PMID 27410513)

Interactions in context:
- EPI 001 binds to and results in decreased activity of AR protein (PMID 25669987)
- PPARG protein affects the reaction [EPI 001 results in decreased expression of AR mRNA] (PMID 25669987)

Effects on cell and tissue processes:
- EPI 001 inhibits the reaction [Dihydrotestosterone results in increased cell population proliferation], in Prostate, Cell Line, Tumor (PMID 25669987)
- EPI 001 results in decreased cell population proliferation, in Prostate, Cell Line, Tumor (PMID 25669987)
